Organism: Homo sapiens
Category: Metabolite Pathway / Drug Action

Description
Fesoterodine is an antimuscarinic agent used in the treatment of overactive bladder with symptoms of urge urinary incontinence, urgency, and frequency. It can be found under the brand name Toviaz. Muscarinic receptors have long been the target receptors for treatment of patients with overactive bladder (OAB). These patients experience symptoms of urgency, urinary frequency and nocturia, with or without urge incontinence (the involuntary leakage of urine associated with urge). Fesoterodine, a pro-drug, structurally and functionally related to tolterodine, is the newest agent developed for the treatment of OAB. Fesoterodine is broken down to the active metabolite, 5-hydroxy-methyl-tolterodine (5-HMT) by non-specific esterases. This metabolism results in the complete breakdown of the parent compound and is responsible for dose related improvements in clinical efficacy and health related quality of life. Like other antimuscarinic agents including tolterodine, fesoterodine is associated with improvements in clinical variables related both to bladder filling (decreasing micturition frequency and increasing mean voided volume) and urgency (urgency and urge incontinence episodes). Fesoterodine, once converted to its active metabolite, 5-hydroxymethyltolterodine, acts as a competitive antagonists at muscarinic receptors. This results in the inhibition of bladder contraction, decrease in detrusor pressure, and an incomplete emptying of the bladder. Possible side effects of using fesoterodine may include dry mouth, constipation, dry eyes, and back pain.

Proteins
Inositol 1,4,5-trisphosphate receptor type 1 (ITPR1, Q14643); Protein kinase C alpha type (PRKCA, P17252); Voltage-dependent P/Q-type calcium channel subunit alpha-1A (CACNA1A, O00555); Voltage-dependent L-type calcium channel subunit beta-1 (CACNB1, Q02641); Voltage-dependent calcium channel subunit alpha-2/delta-2 (CACNA2D2, Q9NY47); Myosin light chain kinase, smooth muscle (MYLK, Q15746); Muscarinic acetylcholine receptor M3 (CHRM3, P20309); Myosin light chain 3 (MYL3, P08590); Calmodulin-1 (CALM1, P0DP23); Phospholipase; Calmodulin; Kinase

Genes in the diagram
GNAQ, PLCB1, PPP1CB

Compounds and other labels in the diagram
5-Hydroxymethyl tolterodine; Activation; Calcium; diacylglycerol; Fesoterodine; Inhibition; Inositol 1,4,5-trisphosphate; Magnesium; Manganese; Phosphatidylinositol 4,5-bisphosphate; Protein

References
PMID 29126136, PMID 24198608, PMID 6385987, PMID 7925473, PMID 12508121, PMID 3417683, PMID 3357795, PMID 2789520, PMID 11118617, PMID 10760467, PMID 9628581, PMID 10198165, PMID 8575746, PMID 9160829, PMID 7945203

Pathway: Fesoterodine Action Pathway (SMP0126387, PW127982)